Reaction: H+ + NADPH + alpha-Aminoadipoyl-S-acyl enzyme <-> NADP+ + L-2-Aminoadipate 6-semialdehyde + Holo-Lys2 (SABIO-RK)